Pathway figure: Flavonoid Library Screening Reveals Kaempferol as a Potential Antiviral Agent Against African Swine Fever Virus
Paper: Flavonoid Library Screening Reveals Kaempferol as a Potential Antiviral Agent Against African Swine Fever Virus. Erik Arabyan, et al. Front Microbiol. 2021;12:736780. PMC8567988, F6
Automatic matches of the figure's words to Homo sapiens gene names (unchecked): ATG12, ATG14, ULK1, DEPTOR

Caption: Role of autophagy in the antiviral effect of kaempferol. (A) Effect of kaempferol on the formation of autophagic vacuoles in Vero cells. (B) Reverse effect of autophagy inhibitor SP600125 on the antiviral activity of kaempferol in ASFV-infected Vero cells. (C) Regulation of autophagy signaling pathway. Kaempferol causes AMPK activation, which can lead to autophagy induction through downstream signaling. These signaling pathways eventually result in phagophore formation and subsequent stages involve autophagosome maturation, lysosomal fusion, and finally cargo degradation. The SP600125 inhibitor can prevent Beclin-1 upregulation as part of repressing the JNK-Beclin1 signaling pathway, which can in turn inhibit autophagy induction (). Results in (A) and (B) graphs represent the mean (± SD) of three independent experiments (n=3). Significant differences compared to control are denoted by *p<0.05.
